Candidate Homo sapiens genes, from OCR of the figure and alias matching: GRB10, CDK6, CDK4, RICTOR, MTOR, INSR, IRS1, IRS2, EIF4B, PDK1, TSC2, TSC1, RHEB, EIF4E, EGFR

Caption: Signaling through the PI3K-AKT-mTOR pathway is regulated at multiple nodes via negative feedback loops and compensatory mechanisms. Activation of mTORC1 induces down-regulation of IRS1/2 (1), thereby inhibiting PI3K activation by the insulin and IGF1 receptors (InsR/IGF1R). In addition, mTORC1 directly phosphorylates and stabilizes Grb10 (2), which acts to inhibit signaling from the InsR/IGF1R to IRS1/2. Signaling via mTORC1 also inhibits mTORC2 through phosphorylation by S6K (3), thus inhibiting AKT phosphorylation on S473. Furthermore, activated AKT inhibits FOXO-mediated up-regulation of receptor tyrosine kinases (RTKs), including EGFR, HER3 and InsR/IGF1R (4). CDK4/6-Cyclin D complexes inhibit mTORC1 signaling via phosphorylation and inhibition of TSC2 (5). Disruption of these negative feedback loops by pharmacological inhibitors induces up-regulation of compensatory mechanism that may lead to adaptive resistance. Finally, tumor cells can also respond to pharmacological PI3K pathway inhibition by stimulating PI3K-independent oncogenic signaling. For example, enhanced FOXO-mediated RTK expression resulting from AKT down-regulation can up-regulate ERK signaling (6).
Paper: How compensatory mechanisms and adaptive rewiring have shaped our understanding of therapeutic resistance in cancer. Johann S. Bergholz, et al. Cancer Res. ;81(24):6074-6077. PMC9033251, F1
Pathway figure: How compensatory mechanisms and adaptive rewiring have shaped our understanding of therapeutic resistance in cancer
